A pathway in Bos taurus.

How the pathway is wired (the order is not curated; it follows the arrows of the diagram):
1. OSMR {Y861} leads to SHC1 {P}
2. OSMR {Y861} leads to PTK2B {P} (dashed line)
3. OSMR {Y861} leads to STAT5B {Y699} (dashed line)
4. PTK2B {P} leads to PXN
5. PXN leads to Cytoskeleton reorganization (dashed line)
6. IL6ST {Y759} leads to PTPN11 {Y542, Y580} (dashed line)
7. JAK3 {Y980} leads to STAT3 {S727, Y705} (dashed line)
8. JAK3 {Y980} leads to PIK3R1 (dashed line)
9. JAK3 {Y980} leads to STAT1 {Y701} (dashed line)
10. STAT3 {S727, Y705} leads to (PRKCH {P}, PRKCE {P}, PRKCB {P}, PRKCA {P}, PRKCD {P}) (dashed line)
11. STAT3 {S727, Y705} leads to STAT3 {Y705}
12. STAT3 {Y705} leads to STAT3 (dashed line)
13. PIK3R1 leads to AKT1 {T308, S473} (dashed line)
14. PIK3R1 leads to (PRKCH {P}, PRKCE {P}, PRKCB {P}, PRKCA {P}, PRKCD {P}) (dashed line)
15. AKT1 {T308, S473} leads to STAT3 {Y705} (dashed line)
16. AKT1 {T308, S473} leads to RPS6 {S235, S236} (dashed line)
17. AKT1 {T308, S473} leads to RELA (dashed line)
18. RELA leads to RELA {P} (dashed line)
19. RELA {P} leads to CYR61 (CCN1) RNA
20. STAT1 {Y701} leads to STAT1 {Y701}
21. STAT1 {Y701} leads to STAT3 {Y705}
22. STAT1 {Y701} leads to STAT1 (dashed line)
23. TYK2 {Y1054, Y1055} leads to IL6ST {Y782}
24. TYK2 {Y1054, Y1055} leads to RAF1 {S338} (dashed line)
25. IL6ST {Y782} -- IL6ST {Y782}
26. IL6ST {Y782} leads to JAK2 {Y1007}
27. IL6ST {Y782} leads to SRC {Y419}
28. JAK2 {Y1007} leads to IL6ST {Y782}
29. JAK2 {Y1007} leads to GRB2
30. JAK2 {Y1007} leads to SHC1 {P}
31. JAK2 {Y1007} leads to STAT3 {S727, Y705} (dashed line)
32. JAK2 {Y1007} leads to CASP3 (dashed line)
33. GRB2 leads to SHC1 {P}
34. GRB2 leads to SOS1
35. SOS1 leads to HRAS {GTP} (dashed line)
36. HRAS {GTP} leads to RAF1 {S338}
37. RAF1 {S338} leads to MAP2K1 {S218} (dashed line)
38. SRC {Y419} leads to STAT3 {S727, Y705}
39. SOCS3 inhibits JAK1 {Y1022, Y1023}
40. JAK1 {Y1022, Y1023} leads to IL6ST {Y782}
41. JAK1 {Y1022, Y1023} leads to IRS1 {P} (dashed line)
42. JAK1 {Y1022, Y1023} leads to STAT3 {S727, Y705} (dashed line)
43. JAK1 {Y1022, Y1023} leads to RAF1 {S338} (dashed line)
44. JAK1 {Y1022, Y1023} leads to STAT5B {Y699} (dashed line)
45. JAK1 {Y1022, Y1023} leads to MAPK8 {T183, Y185} (dashed line)
46. JAK1 {Y1022, Y1023} leads to MAPK14 {Y180, Y182} (dashed line)
47. IRS1 {P} leads to PIK3R1
48. STAT5B leads to STAT5B (dashed line)
49. CASP7 leads to Apoptosis in (dashed line)
50. MAP2K2 {S226, S222} leads to MAPK1 {Y187, Y185} (dashed line)
51. BIKBA (NFKBIA) {P, Ub} leads to RELA
52. MAPK3 {Y204, Y202} leads to MAPK1 {Y185, Y187} (dashed line)
53. MAPK1 {Y185, Y187} -> VEGFA (transcription/translation) (dashed line)
54. MAPK1 {Y185, Y187} -> EGR1 RNA (transcription/translation) (dashed line)
55. EGR1 RNA leads to Increase in proliferation (dashed line)
56. NFKB1 leads to NFKB1 (dashed line)
57. NFKB1 -> (MMP13 RNA, MMP3 RNA, TIMP3 RNA) (transcription/translation)
58. (MMP13 RNA, MMP3 RNA, TIMP3 RNA) leads to Cartilage degradation (dashed line)
59. NU <-> CY
60. PIAS3 inhibits STAT3
61. STAT5B {Y699} leads to Sensitization of osteosarcoma cells to apoptosis (dashed line)
62. STAT3 {Y705} leads to CDKN1B (dashed line)
63. STAT3 {Y705} leads to RELA {P} (dashed line)
64. STAT1 {Y701} -> CCL2 RNA (transcription/translation) (this step -> (MMP13 RNA, MMP3 RNA, TIMP3 RNA) (transcription/translation))
65. STAT3 {Y705} leads to FOS
66. FOS -> CCL2 RNA (transcription/translation)
67. FOS -> (MMP13 RNA, MMP3 RNA, TIMP3 RNA) (transcription/translation)
68. CDK2 leads to Growth inhibition in MCF-7 cells (dashed line)
69. MAPK3 {Y204, Y202} leads to CEBPB {P} (dashed line)
70. CEBPB {P} leads to EGR1
71. EGR1 -> LDLR RNA (transcription/translation)
72. LDLR RNA leads to Regulation of blood cholesterol (dashed line)
73. vesicle -- Ligand
74. CREB1 {S133} -> CYR61 (CCN1) RNA (transcription/translation)
75. JUND -> SERPINE1 RNA (transcription/translation)
76. HIF1A leads to Plaque angiogenesis and destabilization in coronary artery and arotic smooth muscle cells (dashed line)
77. MMP1 (LOC112441463) RNA leads to Regulation of osteoblast differentiation and activity (dashed line)
78. Induced activation <-> CY (dashed line)
79. TP53 RNA leads to Increase in proliferation (dashed line)
80. Dissociation -- Dissociation

Also drawn, without a connecting line: CASP7; KRAS {GTP}; PRKCD {P}; PRKCA {P}; RICTOR; PRKCB {P}; MTOR; PRKCE {P}; PRKCH {P}; JUNB {P}; MMP3 RNA; MMP13 RNA; TIMP3 RNA

Members (65): JUND, KRAS, MAPK9, MAPK8, MAP2K1, LIFR, JAK2, PRKCH, PRKCE, PRKCB, PRKCA, IL6ST, MAP2K2, STAT3, STAT1, JAK1, HIF1A, VEGFA, MAPK14, JAK3, TYK2, RELA, MAPK3, SOCS3, OSMR, PTPN11, MAPK1, PIAS3, STAT5B, CASP3, OSM, SOS1, GRB2, SHC1, IRS1, SRC, RAF1, HRAS, PIK3R1, AKT1, FOS, PXN, PTK2B, CDK2, CDKN1B, CEBPB, RPS6, JUNB, PRKCD, MTOR, MMP13, TP53, RICTOR, CREB1, CCN1, EGR1, LDLR, CCL2, LOC112441463, MMP3, NFKB1, NFKBIA, SERPINE1, TIMP3, CASP7

Pathway name: Oncostatin M signaling pathway
Bos taurus pathway, WikiPathways WP3277
This pathway was inferred from Homo sapiens pathway WP2374 with a 96.0% conversion rate.
Classified as: oncostatin M signaling pathway

Oncostatin M (OSM) is a member of the multifunctional cytokine interleukin 6 (IL6) - type cytokine family. It is mainly produced in cell types such as activated T lymphocytes, macrophages, monocytes, neutrophils and in microglial cells. OSM signaling is initiated by the interaction of the cytokine to either: the type I LIFR-gp130 receptor complex, or to the type II OSMR-gp130 receptor [1]. The major downstream signaling pathways that are activated in OSM signaling are JAK/STAT, Ras/Raf/MAPK and PI3K pathways [2-5]. As the receptors lacks intrinsic tyrosine kinase activity, associated JAKs (JAK1, JAK2, JAK3 and TYK2) phosphorylate OSM receptor complex and STATs (STAT1, STAT3, STAT5A, STAT5B, STAT6) [1, 6-8]. Phosphorylated STATs form homodimeric complexes (STAT1, STAT3, STAT5B) or heterodimeric complex (STAT1-STAT3) and translocate to the nucleus. Once inside nucleus STAT proteins bind to regulatory elements in the promoter of OSM-responsive genes and regulate the gene expression [1-3, 8]. Alternatively, OSM induced phosphorylation of PTPN11, GRB2, SHC1, Ras/Raf molecules can bring about the activation of ERK1/2 signaling module [1]. Oncostatin M -through ERK1/2 signaling module induces the phosphorylation of CEBPB, both CEBPB and EGR1 stimulates the transcription of genes involved in lipid metabolism [9]. Although OSM also causes induced phosphorylation in MAPK family members (MAPK8/9/14) the functional importance of this is at present not well understood [1, 11]. OSM mediated signaling cascade is negatively regulated by JAK1 inhibition by SOCS3 and STAT3 inhibition by PIAS3 [4-5, 10].OSM also induced the activation of caspase family members (CASP3, CASP7, CASP9) through the JAK2 module and regulates apoptosis [12-14]. In osteosarcoma cells OSM is found to mediate apoptosis through a less understood STAT5B signaling module [14]. 

1.	O'Hara, K.A., et al., Oncostatin M: an interleukin-6-like cytokine relevant to airway remodelling and the pathogenesis of asthma. Clin Exp Allergy, 2003. 33(8): p. 1026-32.

2.	Halfter, H., et al., Activation of Jak-Stat and MAPK2 pathways by oncostatin M leads to growth inhibition of human glioma cells. Mol Cell Biol Res Commun, 1999. 1(2): p. 109-16.

3.	Halfter, H., et al., Activation of the Jak-Stat- and MAPK-pathways by oncostatin M is not sufficient to cause growth inhibition of human glioma cells. Brain Res Mol Brain Res, 2000. 80(2): p. 198-206.

4.	Stross, C., et al., Oncostatin M receptor-mediated signal transduction is negatively regulated by SOCS3 through a receptor tyrosine-independent mechanism. J Biol Chem, 2006. 281(13): p. 8458-68.

5.	Brantley, E.C. and E.N. Benveniste, Signal transducer and activator of transcription-3: a molecular hub for signaling pathways in gliomas. Mol Cancer Res, 2008. 6(5): p. 675-84.

6.	Fritz, D.K., et al., Oncostatin-M up-regulates VCAM-1 and synergizes with IL-4 in eotaxin expression: involvement of STAT6. J Immunol, 2006. 176(7): p. 4352-60.

7.	Migita, K., et al., CP690,550 inhibits oncostatin M-induced JAK/STAT signaling pathway in rheumatoid synoviocytes. Arthritis Res Ther, 2011. 13(3): p. R72.

8.	Hintzen, C., et al., Box 2 region of the oncostatin M receptor determines specificity for recruitment of Janus kinases and STAT5 activation. J Biol Chem, 2008. 283(28): p. 19465-77.

9.	Zhang, F., et al., Specific interaction of Egr1 and c/EBPbeta leads to the transcriptional activation of the human low density lipoprotein receptor gene. J Biol Chem, 2003. 278(45): p. 44246-54.

10.	Chung, C.D., et al., Specific inhibition of Stat3 signal transduction by PIAS3. Science, 1997. 278(5344): p. 1803-5.

11.	Li, W.Q., F. Dehnade, and M. Zafarullah, Oncostatin M-induced matrix metalloproteinase and tissue inhibitor of metalloproteinase-3 genes expression in chondrocytes requires Janus kinase/STAT signaling pathway. J Immunol, 2001. 166(5): p. 3491-8.

12.	Auernhammer, C.J., et al., The oncostatin M receptor/gp130 ligand murine oncostatin M induces apoptosis in adrenocortical Y-1 tumor cells. J Endocrinol, 2004. 180(3): p. 479-86.

13.	Tiffen, P.G., et al., A dual role for oncostatin M signaling in the differentiation and death of mammary epithelial cells in vivo. Mol Endocrinol, 2008. 22(12): p. 2677-88.

14.	Chipoy, C., et al., Sensitization of osteosarcoma cells to apoptosis by oncostatin M depends on STAT5 and p53. Oncogene, 2007. 26(46): p. 6653-64.

Diagram labels: Oncostatin M Signaling Pathway; Adrenocortical Y-1 cells Mammary epithelial cells; Degradation; Label; LEGEND; mRNA; Protein; Enzyme complex; MEK dependent; Activation; Transport; Induced catalysis; In human osteoblasts and U2OS cells; In astrocytes, adipose tissues, VSMCs, and in lung carcinoma; Translocation; Cytoplasm; Nucleus